A drug group

Class:
Gastrointestinal agent
DG01980  Calcium

Name of this drug group: Calcium phosphate
KEGG drug group DG00134

Members:
D00937  Calcium phosphate, dihydrate, dibasic (USP); Dibasic calcium phosphate hydrate (JP18)  <JP>
D00938  Tricalcium phosphate
D03302  Anhydrous diabasic calcium phosphate (JP18)
D03303  Calcium phosphate, tribasic (NF)
D06437  Anhydrous dibasic calcium phosphate (JP18)

Comment:
ATC code: A12AA01
